uncharacterized protein
KEGG ortholog K09960

[Functional classification]
KEGG Orthology (KO) > Not Included in Pathway or Brite > Poorly characterized > Function unknown

[Cross-references]
COG: COG3566
